SynGO synapse annotation of Cd44
Organism: Rattus norvegicus
Type: Gene Ontology causal activity model
Rationale: Cell adhesion molecule (CAM) CD44 shRNA knockdown reduces spine head width and increases spine length. This phenotype can be rescued by overexpression shRNA-resistent CD44 (Fig. 2). CD44 knockdown also causes a reduction of PSD-95 levels in spines relative to dendrites (Fig. 4A,B). The determination of spine shape seems to be mediated by differential regulation of small GTPases RhoA, Rac1, and Cdc42 by CD44 as shown in a FRET-based assay (Fig. 6).. Experimental description: Primary rat hippocampal cultures were prepared from P0 rat brains as described previously ... (p. 4063/ Cell cultures)
Gene products: Cd44

Annotated activities:
1. activity of Cd44 [RNAi, cell-based assay, confocal microscopy, direct assay, immunodetection assay: PMID 27798233]
   part of: postsynapse organization (occurs in glutamatergic synapse (part of hippocampal formation)) [PMID 27798233]